Curated chemical-gene interactions, Comparative Toxicogenomics Database
Organism: Danio rerio

Interactions in context:
- the compound inhibits the reaction [Cadmium results in decreased expression of MSH6 mRNA] (PMID 23143036)

Effects on cell and tissue processes:
- the compound inhibits the reaction [triphenyl phosphate metabolite results in increased negative regulation of heart looping], in Embryonic Structures, Heart (PMID 30864794)
- the compound inhibits the reaction [triphenyl phosphate results in increased negative regulation of heart looping], in Embryonic Structures, Heart (PMID 30864794)

Compound: Mannitol (MeSH D008353)
